Relations of Homo sapiens 4,4-dimethyl-5alpha-cholesta-8,14,24-trien-3beta-ol in Recon X, through Pathway Commons
Pathway Commons derived these pairs by rule from the database's reactions. Any PMIDs belong to those reactions, and may not test the pair.

4,4-dimethyl-5alpha-cholesta-8,14,24-trien-3beta-ol is produced from 14-demethyllanosterol [PMID 7946524, 11969204]; lanosterol [PMID 2007571, 3771545, 7946524, 8619637, 10405341, 11111101 and 2 more].
4,4-dimethyl-5alpha-cholesta-8,14,24-trien-3beta-ol is used to produce 14-demethyllanosterol [PMID 7946524, 9878250, 11969204, 12618959, 16784888]; lanosterol [PMID 7946524, 11111101, 11969204].
4,4-dimethyl-5alpha-cholesta-8,14,24-trien-3beta-ol reacts with formate [PMID 7946524, 11969204]; methylene group [PMID 11111101].